MNXR164969: reaction in the MetaNetX namespace

Reaction: a [histone H3] N6,N6-dimethyl-L-lysine-36 + formaldehyde + CO2 + succinate = a [histone H3] N6,N6,N6-trimethyl-L-lysine-36 + 2-oxoglutarate + O2
Mass and charge balanced.
Compounds:
- a [histone H3] N6,N6-dimethyl-L-lysine-36 (MNXM1089744; metacycM:Histone-H3-K36m2), C8H17N2O*2, charge 1, SMILES [*]N[C@@H](CCCC[NH+](C)C)C([*])=O
- formaldehyde (MNXM1364673; chebi:16842), CH2O, charge 0, SMILES [H]C([H])=O
- CO2 (MNXM13; chebi:16526), CO2, charge 0, SMILES O=C=O
- succinate (MNXM25; chebi:30031), C4H4O4, charge -2, SMILES O=C([O-])CCC(=O)[O-]
- a [histone H3] N6,N6,N6-trimethyl-L-lysine-36 (MNXM1089745; metacycM:Histone-H3-K36m3), C9H19N2O*2, charge 1, SMILES [*]N[C@@H](CCCC[N+](C)(C)C)C([*])=O
- 2-oxoglutarate (MNXM1368744; chebi:16810), C5H4O5, charge -2, SMILES O=C([O-])CCC(=O)C(=O)[O-]
- O2 (MNXM735438; chebi:15379), O2, charge 0, SMILES O=O

The same reaction in each source database:
- MetaCyc RXN-20625: a [histone H3] N6,N6,N6-trimethyl-L-lysine-36 + 2-oxoglutarate + dioxygen => a [histone H3] N6,N6-dimethyl-L-lysine-36 + formaldehyde + succinate + CO2
